iAM_Pf480: genome-scale metabolic model of Plasmodium falciparum 3D7
A model in the BiGG Models knowledgebase.

The model has 1083 reactions, 909 metabolites and 480 genes. Metabolites by compartment: cytosol 531, chloroplast 109, extracellular space 107, mitochondria 82, golgi apparatus 45, endoplasmic reticulum 26, lysosome 9.
The model file names no subsystems; reactions are grouped by the subsystem or pathway that their identifiers have in BiGG, VMH, KEGG or MetaCyc, so a group may be only a fragment of its pathway.

Subsystems (reactions, genes):
- Reactions with no subsystem: 302, 179
- Transport: 117, 33
- Transport, extracellular: 97, 22
- Extracellular exchange: 92, 0
- Nucleotide Salvage Pathway: 55, 35
- Cofactor and Prosthetic Group Biosynthesis: 55, 42
- Fatty acid biosynthesis: 31, 9
- Transport, Mitochondrial: 23, 9
- Glycolysis / Gluconeogenesis: 18, 22
- Transport, chloroplast: 17, 2
- Purine and Pyrimidine Biosynthesis: 14, 14
- Arginine and proline metabolism: 14, 7
- Alternate Carbon Metabolism: 10, 8
- Tyrosine, Tryptophan, and Phenylalanine Metabolism: 10, 4
- Glycerophospholipid metabolism: 10, 7
- Citric Acid Cycle: 9, 14
- Oxidative Phosphorylation: 9, 27
- Folate Metabolism: 9, 7
- Pentose phosphate pathway: 9, 6
- Intracellular demand: 9, 0
- Porphyrin and chlorophyll metabolism: 8, 5
- Fatty acid activation: 7, 14
- Valine, leucine, and isoleucine metabolism: 7, 6
- Intracellular source/sink: 7, 0
- Biosynthesis of steroids: 6, 5
- Glutamate metabolism: 6, 6
- Inositol phosphate metabolism: 6, 7
- Transport, mitochondria: 5, 2
- Cysteine Metabolism: 4, 3
- Nucleotides: 4, 5
- Cell Envelope Biosynthesis: 4, 4
- Methylglyoxal Metabolism: 4, 5
- Anaplerotic Reactions: 4, 6
- Heme Biosynthesis: 3, 1
- Transport, Lysosomal: 3, 12
- Fatty Acid Metabolism: 3, 17
- Methionine Metabolism: 3, 3
- Transport, Golgi Apparatus: 3, 0
- Fructose and mannose metabolism: 3, 3
- Glycine and Serine Metabolism: 3, 7
- Tetrahydrobiopterin: 3, 2
- NAD Metabolism: 3, 2
- Selenoamino acid metabolism: 3, 1
- Vitamin B6 metabolism: 3, 2
- Sphingolipid metabolism: 2, 2
- Membrane Lipid Metabolism: 2, 4
- Alanine and Aspartate Metabolism: 2, 2
- Aminosugars metabolism: 2, 1
- TCA cycle: 2, 1
- Pyruvate metabolism: 2, 1
- Transport, Golgi: 2, 0
- Glycine, serine and threonine metabolism: 2, 3
- Histidine metabolism: 2, 3
- Lysine metabolism: 2, 0
- Urea cycle/amino group metabolism: 2, 2
- Valine, leucine and isoleucine degradation: 2, 2
- Glutathione metabolism: 2, 4
- Terpenoid backbone biosynthesis: 2, 1
- Aminosugar metabolism: 2, 2
- ROS Detoxification: 2, 2
- Thiamine metabolism: 2, 2
- Biomass and maintenance functions: 2, 1
- Fatty acid elongation: 2, 3
- Glycerolipid metabolism: 2, 1
- Fatty Acid Degradation: 1, 14
- Riboflavin metabolism: 1, 2
- Transport, cytosol: 1, 0
- Amino acid metabolism: Cysteine and Methionine metabolism: 1, 2
- Cholesterol metabolism: 1, 1
- N-Glycan biosynthesis: 1, 1
- Butanoate metabolism: 1, 1
- Glutamate metabolism;Nitrogen metabolism;Arginine and proline metabolism: 1, 2
- Ubiquinone and other terpenoid-quinone biosynthesis: 1, 1
- Teichoic acid biosynthesis: 1, 1
- Transport, Endoplasmic Reticular: 1, 0
- Biosynthesis of steroids: Terpenoid backbone synthesis: 1, 1
- Threonine and Lysine Metabolism: 1, 2
- PHB byosynthesis: 1, 1
- Glycolysis/Gluconeogenesis/Entner-Doudoroff pathway: 1, 1
- Amino acid metabolism: Proline and Arginine metabolism: 1, 1
- Cofactor and Prosthetic Group Metabolism: 1, 4
- Transport of unknown mechanism: 1, 0
- TCA cycle;Oxidative phosphorylation: 1, 3
- Glycolysis / Gluconeogenesis;Carbon fixation: 1, 2
- Tryptophan metabolism: 1, 1
- Transport, fatty acids: 1, 0
- Fatty acid synthesis: 1, 14
- Propanoate metabolism: 1, 1
- Protein synthesis: 1, 0
- Amino acid metabolism: Lysine degradation: 1, 1
- Biotin metabolism: 1, 2
- Murein Recycling: 1, 0

Biomass reaction Biomass: 0.0001 Pentaglutamyl folate (THF) [cytosol] + 0.209 L-Alanine [cytosol] + 0.194 L-Arginine [cytosol] + 0.287 L-Asparagine [cytosol] + 0.217 L-Aspartate [cytosol] + 32.369 ATP [cytosol] + 0.01 Cardiolipin(plasmodium) [mitochondria] + 0.0001 Coenzyme A [cytosol] + 0.071 CTP [cytosol] + 0.073 L-Cysteine [cytosol] + 0.015 DATP [cytosol] + 0.011 DCTP [cytosol] + 0.011 DGTP [cytosol] + 0.015 DTTP [cytosol] + 0.0001 Flavin adenine dinucleotide oxidized [cytosol] + 0.0001 GDP-L-fucose [cytosol] + 0.0001 GDP-D-mannose [cytosol] + 0.13 L-Glutamine [cytosol] + 0.306 L-Glutamate [cytosol] + 0.262 Glycine [cytosol] + 0.0001 Reduced glutathione [cytosol] + 0.085 GTP [cytosol] + 32.369 H2O [cytosol] + 0.108 L-Histidine [cytosol] + 0.222 L-Isoleucine [cytosol] + 0.326 L-Leucine [cytosol] + 0.0001 Lipoate (protein bound) [mitochondria] + 0.358 L-Lysine [cytosol] + 0.133 Mannosyl,phosphoethanolaminyl,trimannosyl-glucosaminyl-acylphosphatidyl inositol(plasmodium,C18:0,C18:1,C16:0) [endoplasmic reticulum] + 0.08 L-Methionine [cytosol] + 0.0001 Nicotinamide adenine dinucleotide [cytosol] + 0.0001 Nicotinamide adenine dinucleotide phosphate [cytosol] + 0.000572 Phosphatidyl inositol(plasmodium,C16:0,C16:0) [cytosol] + 0.000572 Phosphatidyl inositol(plasmodium,C16:0,C18:0) [cytosol] + 0.000572 Phosphatidyl inositol(plasmodium,C16:0,C18:1) [cytosol] + 0.000772 Phosphatidyl inositol(plasmodium,C18:0,C18:0) [cytosol] + 0.000772 Phosphatidyl inositol(plasmodium,C18:0,C18:1) [cytosol] + 0.001741 Phosphatidyl inositol(plasmodium,C18:1,C18:1) [cytosol] + 0.010863 Phosphatidyl choline(plasmodium,C16:0,C16:0) [cytosol] + 0.010863 Phosphatidyl choline(plasmodium,C16:0,C18:0) [cytosol] + 0.010863 Phosphatidyl choline(plasmodium,C16:0,C18:1) [cytosol] + 0.010863 Phosphatidyl choline(plasmodium,C16:0,C18:2) [cytosol] + 0.010863 Phosphatidyl choline(plasmodium,C16:0,C20:4) [cytosol] + 0.017954 Phosphatidyl choline(plasmodium,C18:1,C18:1) [cytosol] + 0.017954 Phosphatidyl choline(plasmodium,C18:1,C18:2) [cytosol] + 0.015775 Phosphatidyl choline(plasmodium,C18:2,C18:2) [cytosol] + 0.006724 Phosphatidyl ethanolamine(plasmodium,C16:0,C16:0) [cytosol] + 0.006724 Phosphatidyl ethanolamine(plasmodium,C16:0,C18:1) [cytosol] + 0.006724 Phosphatidyl ethanolamine(plasmodium,C16:0,C18:2) [cytosol] + 0.007206 Phosphatidyl ethanolamine(plasmodium,C18:1,C18:1) [cytosol] + 0.007206 Phosphatidyl ethanolamine(plasmodium,C18:1,C18:2) [cytosol] + 0.008869 Phosphatidyl ethanolamine(plasmodium,C18:2,C18:2) [cytosol] + 0.006549 Phosphatidyl ethanolamine(plasmodium,C20:4,C20:4) [cytosol] + 0.169 L-Phenylalanine [cytosol] + 0.0001 Protoheme [cytosol] + 0.143 L-Proline [cytosol] + 0.001543 Phosphatidyl serine(plasmodium,C18:0,C18:1) [cytosol] + 0.001543 Phosphatidyl serine(plasmodium,C18:0,C20:4) [cytosol] + 0.001231 Phosphatidyl serine(plasmodium,C18:1,C18:1) [cytosol] + 0.001231 Phosphatidyl serine(plasmodium,C18:1,C20:4) [cytosol] + 0.001451 Phosphatidyl serine(plasmodium,C20:4,C20:4) [cytosol] + 0.044 Putrescine [cytosol] + 0.0001 Pyridoxal 5'-phosphate [cytosol] + 0.0001 Ubiquinol-8 [mitochondria] + 0.32 L-Serine [cytosol] + 0.00463 N-(hexadecanoyl)-sphing-4-enine-1-phosphocholine [golgi apparatus] + 0.0032 N-(octadecanoyl)-sphing-4-enine-1-phosphocholine [golgi apparatus] + 0.003171 N-(tetracosanoyl)-sphing-4-enine-1-phosphocholine [golgi apparatus] + 0.027 Spermidine [cytosol] + 4e-05 1-hexadecanoyl-2,3-dioctadecanoyl-sn-glycerol [cytosol] + 1.4e-05 1,2-dioctadecanoyl-3-(9Z-octadecenoyl)-sn-glycerol [cytosol] + 1.4e-05 Triacylglycerol(18:0/18:1(9Z)/16:0) or 1-palmitoyl-2-stearoyl-3-oleoyl-glycerol [cytosol] + 3.2e-05 1-(9Z-octadecenoyl)-2,3-di-(9Z,12Z-octadecadienoyl)-sn-glycerol [cytosol] + 0.0001 Thiamine diphosphate [cytosol] + 0.171 L-Threonine [cytosol] + 0.025 L-Tryptophan [cytosol] + 0.159 L-Tyrosine [cytosol] + 0.072 UTP [cytosol] + 0.208 L-Valine [cytosol] => 32.369 ADP [cytosol] + 32.369 H+ [cytosol] + 32.369 Phosphate [cytosol]